MAD1L1 (Homo sapiens): relations recorded in PhosphoSitePlus

MAD1L1 has its phosphorylation controlled by ATM [PMID 17525332, 22424773, 24728176, 26550600, 32944396]; PLK1 [PMID 18922800, 27251275, 29162720]; TTK [PMID 18922800, 20860994, 21406692, 27251275, 29162720, 32202322]; ULK1 [PMID 31291454].